MNXR205828: reaction in the MetaNetX namespace

Reaction: 2 Na(+) [side 1] + isochenodeoxycholate [side 1] = 2 Na(+) [side 2] + isochenodeoxycholate [side 2]
Mass and charge balanced. Transport between compartments.
Compounds:
- Na(+) (MNXM27; chebi:29101), Na, charge 1, SMILES [Na+]
- isochenodeoxycholate (MNXM57865; chebi:87730), C24H39O4, charge -1, SMILES C[C@H](CCC(=O)[O-])[C@H]1CC[C@H]2[C@@H]3[C@H](O)C[C@@H]4C[C@@H](O)CC[C@]4(C)[C@H]3CC[C@]12C

The same reaction in each source database:
- VMH ICDCHOLt2: 2 Sodium [extracellular] + Isochenodeoxycholate [extracellular] => 2 Sodium [cytosol] + Isochenodeoxycholate [cytosol]
